C5orf55
Organism: Homo sapiens

Receptors in cell-cell communication lists:
TRAF2 (TNF receptor-associated factor 2): listed by Ramilowski 2015, iTALK; literature supported